Reaction: CDP diacylglycerol(plasmodium,C18:0,C20:4) + diphosphate = Phosphatidic acid(plasmodium,C18:0,C20:4) + CTP
Not balanced or not checked.
Compounds:
- CDP diacylglycerol(plasmodium,C18:0,C20:4) (MNXM1092677; biggM:cdpdag_pf_18_0_20_4)
- diphosphate (MNXM11; chebi:33019), HO7P2, charge -3, SMILES [H]OP(=O)([O-])OP(=O)([O-])[O-]
- Phosphatidic acid(plasmodium,C18:0,C20:4) (MNXM1093602; biggM:pa_pf_18_0_20_4)
- CTP (MNXM1103718; chebi:37563), C9H12N3O14P3, charge -4, SMILES NC1=NC(=O)N([C@@H]2O[C@H](COP(=O)([O-])OP(=O)([O-])OP(=O)([O-])[O-])[C@@H](O)[C@H]2O)C=C1

The same reaction in each source database:
- BiGG: Diphosphate + CDP diacylglycerol(plasmodium,C18:0,C20:4) = CTP C9H12N3O14P3 + H+ + Phosphatidic acid(plasmodium,C18:0,C20:4)

Names: Phosphatidatecytidylyl transferase(C18:0,C20:4)

Source identifiers: BiGG CDS_18_0_20_5
MetaNetX MNXR155124
